S-layer biogenesis: steps and enzymes across species

Class: Cell surface structure biogenesis. Curated in 5 organisms.

Members:
- Dolichyl-phosphooligosaccharide-protein glycotransferase (EC 2.4.99.21), 2 proteins: an archaeal dolichyl phosphooligosaccharide + [protein]-L-asparagine = an archaeal dolichyl phosphate + a glycoprotein with the oligosaccharide chain attached by N-beta-D-glycosyl linkage to a protein L-asparagine.
- Low-salt glycan biosynthesis hexosyltransferase Agl10 (EC 2.4.1.-), 1 protein
- Low-salt glycan biosynthesis nucleotidyltransferase Agl11 (EC 2.7.7.-), 1 protein
- Low-salt glycan biosynthesis protein Agl12 (EC 4.2.1.-), 1 protein
- Probable low-salt glycan biosynthesis epimerase Agl13 (EC 5.1.3.-), 1 protein
- Probable low-salt glycan biosynthesis reductase Agl14 (EC 1.1.1.-), 1 protein
- Probable low-salt glycan biosynthesis flippase Agl15, 1 protein
- Low-salt glycan biosynthesis hexosyltransferase Agl5 (EC 2.4.1.-), 1 protein
- Low-salt glycan biosynthesis hexosyltransferase Agl6 (EC 2.4.1.-), 1 protein
- Low-salt glycan biosynthesis sulfotransferase Agl7 (EC 2.8.2.-), 1 protein
- Low-salt glycan biosynthesis protein Agl8 (EC 3.6.1.-), 1 protein
- Low-salt glycan biosynthesis hexosyltransferase Agl9 (EC 2.4.1.-), 1 protein
- Dolichyl-monophosphooligosaccharide--protein glycotransferase AglB (EC 2.4.99.21), 1 protein: an archaeal dolichyl phosphooligosaccharide + [protein]-L-asparagine = an archaeal dolichyl phosphate + a glycoprotein with the oligosaccharide chain attached by N-beta-D-glycosyl linkage to a protein L-asparagine.
- Glycosyltransferase AglD (EC 2.4.1.-), 1 protein
- Glycosyltransferase AglE (EC 2.4.1.-), 1 protein
- UTP--glucose-1-phosphate uridylyltransferase AglF (EC 2.7.7.9), 1 protein: alpha-D-glucose 1-phosphate + UTP + H(+) = UDP-alpha-D-glucose + diphosphate
- Glucosyl-dolichyl phosphate glucuronosyltransferase (EC 2.4.1.356), 1 protein: an archaeal dolichyl alpha-D-glucosyl phosphate + UDP-alpha-D-glucuronate = an archaeal dolichyl beta-D-glucuronosyl-(1->4)-alpha-D-glucosyl phosphate + UDP + H(+)
- Glycosyltransferase AglI (EC 2.4.1.-), 1 protein
- Glycosyltransferase AglJ (EC 2.4.1.-), 1 protein
- UDP-glucose 6-dehydrogenase AglM (EC 1.1.1.22), 1 protein: UDP-alpha-D-glucose + 2 NAD(+) + H2O = UDP-alpha-D-glucuronate + 2 NADH + 3 H(+)
- Hexuronic acid methyltransferase AglP (EC 2.1.1.-), 1 protein
- Archaeal glycosylation protein Q, 1 protein
- Probable flippase AglR, 1 protein
- Dolichol phosphate-mannose mannosyltransferase (EC 2.4.1.-), 1 protein
- Archaeal glycosylation protein 16 (EC 2.4.1.-), 1 protein
- Dolichyl N-acetyl-alpha-D-glucosaminyl phosphate 3-beta-D-2,3-diacetamido-2,3-dideoxy-beta-D-glucuronosyltransferase (EC 2.4.1.335), 1 protein: an archaeal dolichyl N-acetyl-alpha-D-glucosaminyl phosphate + UDP-2,3-diacetamido-2,3-dideoxy-alpha-D-glucuronate = an archaeal dolichyl 3-O-(2,3-diacetamido-2,3-dideoxy- beta-D-glucuronosyl)-N-acetyl- alpha-D-glucosaminyl phosphate + UDP + H(+)
- UDP-N-acetylglucosamine--dolichyl-phosphate N-acetylglucosaminyltransferase (EC 2.4.1.153), 1 protein: a di-trans,poly-cis-dolichyl phosphate + UDP-N-acetyl-alpha-D-glucosamine = an N-acetyl-alpha-D-glucosaminyl-phospho-di-trans,poly-cis-dolichol + UDP
- Phosphoheptose isomerase (EC 5.3.1.28), 1 protein: 2 D-sedoheptulose 7-phosphate = D-glycero-alpha-D-manno-heptose 7-phosphate + D-glycero-beta-D-manno-heptose 7-phosphate
- D-glycero-alpha-D-manno-heptose-1,7-bisphosphate 7-phosphatase (EC 3.1.3.83), 1 protein: D-glycero-alpha-D-manno-heptose 1,7-bisphosphate + H2O = D-glycero-alpha-D-manno-heptose 1-phosphate + phosphate
- D-glycero-alpha-D-manno-heptose 7-phosphate kinase (EC 2.7.1.168), 1 protein: D-glycero-alpha-D-manno-heptose 7-phosphate + ATP = D-glycero-alpha-D-manno-heptose 1,7-bisphosphate + ADP + H(+)
- D-glycero-alpha-D-manno-heptose 1-phosphate guanylyltransferase (EC 2.7.7.71), 1 protein: D-glycero-alpha-D-manno-heptose 1-phosphate + GTP + H(+) = GDP-D-glycero-alpha-D-manno-heptose + diphosphate
